Reaction: diphosphate (MNXM11) + a tRNA containing a 3' CCA end (MNXM22244) = ATP (MNXM3)
Not balanced or not checked.
Compounds:
- diphosphate (MNXM11; chebi:33019), HO7P2, charge -3, SMILES [H]OP(=O)([O-])OP(=O)([O-])[O-]
- a tRNA containing a 3' CCA end (MNXM22244; metacycM:tRNAs-with-CCA), C28H34N11O21P3*, charge -3, SMILES [*]OP(=O)([O-])OC[C@H]1O[C@@H](N2C=CC(N)=NC2=O)[C@H](O)[C@@H]1OP(=O)([O-])OC[C@H]1O[C@@H](N2C=CC(N)=NC2=O)[C@H](O)[C@@H]1OP(=O)([O-])OC[C@H]1O[C@@H](N2C=NC3=C(N)N=CN=C32)[C@H](O)[C@@H]1O
- ATP (MNXM3; chebi:30616), C10H12N5O13P3, charge -4, SMILES NC1=NC=NC2=C1N=CN2[C@@H]1O[C@H](COP(=O)([O-])OP(=O)([O-])OP(=O)([O-])[O-])[C@@H](O)[C@H]1O

The same reaction in each source database:
- ModelSEED: ATP = PPi + tRNAs-with-CCA

Names: CCA-adding enzyme; TRNA-ADENYLYLTRANSFERASE-RXN.m; tRNA CCA-diphosphorylase; tRNA CCA-pyrophosphorylase; tRNA adenylyltransferase; tRNA-nucleotidyltransferase; TRNA-ADENYLYLTRANSFERASE-RXN.c
EC numbers: 2.7.7.25 (Transferred entry: 2.7.7.72)
Source identifiers: ModelSEED rxn29928, ModelSEED rxn39021
MetaNetX MNXR179099
